Organism: Homo sapiens
General function: Involved in GTP binding
Specific function: Putative target protein of ADP-ribosylation factor. Involved in membrane ruffling
Domains: Arfaptin (PF06456)

Associated metabolites
Guanosine triphosphate

References
PMID 15489334, PMID 11346801, PMID 9038142, PMID 8670882

Protein: Arfaptin-2 (gene ARFIP2, UniProt P53365, HMDBP08309, locus 11p15); also called ADP-ribosylation factor-interacting protein 2, Partner of RAC1, Protein POR1